pre-mRNA-processing factor 39
KEGG ortholog K13217
Symbol: PRPF39, PRP39

Functional classification
KEGG Orthology (KO) > Brite Hierarchies > Protein families: genetic information processing > Spliceosome
Spliceosome > Other splicing related proteins > Spliceosome associated proteins (SAPs) > Other SAPs

Genes in model organisms
Homo sapiens (human): PRPF39
Mus musculus (house mouse): Prpf39
Drosophila melanogaster (fruit fly): Prp39
Caenorhabditis elegans (nematode): prp-39
Saccharomyces cerevisiae (budding yeast): PRP42, PRP39
Arabidopsis thaliana (thale cress): PRP39, PRP39-2
Rattus norvegicus (rat): Prpf39
Danio rerio (zebrafish): si:ch211-114c17.1, prpf39
Schizosaccharomyces pombe (fission yeast): prp39
Oryza sativa japonica (Japanese rice): 4332022, 4345436

References
Lockhart SR and Rymond BC. Commitment of yeast pre-mRNA to the splicing pathway requires a novel U1 small nuclear ribonucleoprotein polypeptide, Prp39p. Mol Cell Biol 14:3623-33 (1994) PMID:8196608
